RAS1 (SGD:S000005627)
Organism: Saccharomyces cerevisiae S288C
Type: Gene Ontology causal activity model

Annotated activities:
- RAS1 has GTPase activity [PMID 14674766]
- RAS1 acts in protein localization to bud neck (input LTE1) [PMID 12782684]
- RAS1 acts in positive regulation of adenylate cyclase activity (input CYR1) [PMID 3891097]
- RAS1 acts in adenylate cyclase-activating G protein-coupled receptor signaling pathway [PMID 3891097]
Other statements:
- RAS1 (located in cell periphery) [PMID 26928762]
- RAS1 (located in cytoplasm) [PMID 22842922]
- RAS1 (located in nucleus) [PMID 22842922]
- RAS1 (located in plasma membrane) [PMID 3513173]